Increase, Cell membrane depolarization leads to Opening, voltage-gated calcium channels
Key event relationship 3039, AOP-Wiki
Upstream event: Increase, Cell membrane depolarization
Downstream event: Opening, voltage-gated calcium channels

Part of:
- Calcium overload in dopaminergic neurons of the substantia nigra leading to parkinsonian motor deficits (AOP 464)